CMP-3-deoxy-D-manno-octulosonate biosynthesis in Ralstonia pickettii (strain 12J)

Class: Nucleotide-sugar biosynthesis

Sub-pathway: CMP-3-deoxy-D-manno-octulosonate from 3-deoxy-D-manno-octulosonate and CTP
Step 1 of 1: 3-deoxy-manno-octulosonate cytidylyltransferase, gene kdsB (Rpic_2809), UniProt B2UB84, EC 2.7.7.38
  3-deoxy-alpha-D-manno-oct-2-ulosonate + CTP = CMP-3-deoxy-beta-D-manno-octulosonate + diphosphate [RHEA:23448]
  Location: Cytoplasm
  Function: Activates KDO (a required 8-carbon sugar) for incorporation into bacterial lipopolysaccharide in Gram-negative bacteria.
  Evidence for the pathway: by sequence model
